Deposition of Energy leads to Increase, Chromosomal aberrations
Key event relationship 1982, AOP-Wiki
Upstream event: Deposition of Energy
Downstream event: Increase, Chromosomal aberrations

Taxa (evidence): human (high), mouse (high), rat (high)
Life stages: All life stages (high)
Sex: Unspecific (high)

Part of:
- Deposition of energy leading to lung cancer (AOP 272)
- Deposition of energy leading to occurrence of cataracts (AOP 478)

Description:
Energy can be deposited on biomolecules from various forms of radiation in a randomized manner. Radiation with high linear energy transfer (LET) tends to produce more complex, dense structural damage than low LET radiation; both, however, can lead to detrimental damage within a cell (Bauchinger and Schmid 1998; Evans et al., 2001; Hada and Georgakilas 2008; Okayasu 2012; Lorat et al. 2015; Nikitaki et al. 2016). The DNA is particularly susceptible to damage in the form of DNA strand breaks. This damaged DNA can lead to aberrations/rearrangements in chromosomes and chromatids. Examples of chromosome-type aberrations include chromosome-type breaks, ring chromosomes, and dicentric chromosomes, while chromatid-type aberrations refer to chromatid-type breaks and chromatid exchanges (Hagmar et al. 2004; Bonassi et al. 2008). Other types of CAs that may occur in response to radiation include micronuclei (MN), nucleoplasmic bridges (NPBs), and copy number variants (CNVs). CAs may also be classified as stable aberrations (translocations, inversions, insertions and deletions) and unstable aberrations (dicentric chromosomes, acentric fragments, centric rings and MN) (Hunter and Muirhead 2009; Zölzer et al. 2013; Qian et al. 2016).

Evidence collection:
The strategy for collating the evidence to support the relationship is described in Kozbenko et al 2022. Briefly, a scoping review methodology was used to prioritize studies based on a population, exposure, outcome, endpoint statement.

Weight of evidence:
Overall Weight of Evidence: High

Biological plausibility:
The biological plausibility for this KER is strong, as there is a broad mechanistic understanding of the process CA induction from deposited energy in the form of radiation, which is widely accepted. This has especially been demonstrated in humans and adult mammals. Reviews have been published that provide details regarding the relationships between radiation of different LETs and the relative effectiveness of CA induction (Hunter and Muirhead 2009), ionizing radiation and genomic instability (Smith et al. 2003), and low dose ionizing radiation and chromosomal translocations (Tucker 2008). When ionizing radiation comes into contact with a cell, it is able to deposit energy through ionization and excitation of molecules, which results in the freeing of electrons. These electrons have enough energy to break chemical bonds; thus if the high-energy electrons come into contact with DNA, they may break DNA bonds and cause damage in the form of double-strand breaks, single-strand breaks, base damage, or the crosslinking of DNA to other molecules. Direct damage to DNA occurs when radiation directly interacts with the DNA molecule, causing structural alterations such as breaks or cross-links. In contrast, indirect damage results from radiation interacting with nearby molecules, producing reactive species like free radicals, which can then indirectly affect the DNA by causing chemical modifications and impairing its integrity (Chatterjee et al, 2017). This damage should trigger DNA repair. If the enzymatic repair, however, is incorrect or incomplete, this could push the cell towards apoptotic pathways. However, the repair processes may lead to asymmetrical exchanges in the chromosomes that are not removed from the cell and can propagate in the form of aberrations. Radiation-damaged cells display accumulated CAs in the form of chromosomal rearrangements, genetic amplifications and/or MN (Smith et al. 2003; Christensen 2014; Sage and Shikazono 2017).
CNVs may also be generated through deposition of energy by ionizing radiation. Due to the structural similarities between CNVs that are radiation-induced, chemically-induced, and spontaneously-occurring, all CNVs are likely produced by a similar mechanism. The chemicals, aphidicolin and hydroxyurea, are known inducers of DNA replication stress. This suggests that radiation-induced CNVs are also formed through a similar replication-dependent mechanism(Arlt et al. 2014). Additionally, CNVs may affect germline cells. In fact, there was a significant 8-fold increase in de novo CNVs in the progeny of irradiated male mice, regardless of whether the radiation affected post-meiotic sperm or pre-meiotic sperm. The majority of these CNVs were found to be large deletions, often more than 1000 kB (Adewoye et al. 2015).

Empirical evidence:
Evidence supporting the formation of CAs from the direct deposition of energy in the form of ionizing radiation is strong. Of this data, humans are the most common organisms, adults are the most common life stage, and α particles and X rays are the most common stressors studied. There is also more in vivo data compared to in vitro, however most of the human studies are in vitro (Worgul et al., 1989; Tao et al., 1993; Loucas and Geard, 1994; Tao et al., 1994; Bauchinger and Schmid 1998; Durante et al., 1998; Williams et al., 1999; Belkacémi et al., 2000; Belkacémi et al., 2001; Evans et al., 2001; Schmid et al. 2002; Hande et al., 2003; Thomas et al. 2003; Maffei et al. 2004; Tucker et al., 2004; Hande et al., 2005; Tucker et al. 2005a; Tucker et al. 2005b; Wolf et al., 2008; George et al. 2009; George et al., 2010; Blakely, 2012; Balajee et al. 2014; George et al. 2014; Han et al. 2014; Vellingiri et al. 2014; Suto et al. 2015; Adewoye et al. 2015; Cheki et al. 2016; Foray et al., 2016; McMahon et al. 2016; Morishita et al. 2016; Qian et al. 2016; Basheerudeen et al. 2017; Meenakshi et al. 2017; Abe et al. 2018; Dalke et al., 2018; Bains et al., 2019; Jang et al. 2019; Udroiu et al., 2020; Puig et al., 2016; Barquinero et al., 2004; Curwen et al., 2012; Testa et al., 2018; Franken et al., 2012; Cornforth et al., 2002; Loucas et al., 2013; Nagasawa et al., 1990a; Nagasawa et al., 1990b; Edwards et al., 1980; Themis et al., 2013; Schmid et al., 1996; Mestres et al., 2004; Bilbao et al., 1989; Mill et al., 1996; Brooks, 1975; Tawn and Thierens, 2009; Durante et al., 1992; Hamza and Mohankumar, 2009; Takatsuji and Sasaki, 1984; Moquet et al., 2001; Purrott et al., 1980; duFrain et al., 1979).
Figure 1: Plot of example studies (y-axis) against equivalent dose (Sv) used to determine the empirical link between direct deposition of energy and increased rates of chromosomal aberrations. The y-axis is ordered from low LET to high LET from top to bottom.
Figure 2: Plot of example studies (y-axis) against time over which studies were conducted for a temporal response used to determine the empirical link between direct deposition of energy and increased rates of chromosomal aberrations. The y-axis is ordered from low LET to high LET from top to bottom.
Human relevance
Several human epidemiological studies have provided evidence of both dose/incidence and temporal concordance in terms of deposition of energy by ionizing radiation and resultant CAs. In a study involving 34 health professionals occupationally exposed to radiation, there was a significant increase in the number of chromosome breaks and aberrant cells relative to a group of 35 unexposed professionals from the same hospital. Furthermore, when the exposed group was broken into two groups based on the levels of radiation exposure (those with an effective dose of ≤50 mSv and those with an effective dose of >50 mSv), there was a dose-dependent increase in aberrant cells, chromosome breaks and chromatid breaks such that the higher exposure group had significantly elevated aberrations relative to controls for all three parameters scored (Maffei et al. 2004). In a similar study involving 1,392 radiation healthcare workers in the city of Tangshan in 2010, there was a significant increase in CA and MN in exposed workers relative to unexposed healthy controls. Furthermore, there were significant, dose-dependent increases in the CA rate and the MN rate when the exposed workers were split into groups according to effective dose, ranging from <10 mSv up to >50 mSv. There was also a time-dependent increase in CA and MN rate, such that workers with longer exposure times had significantly increased CAs and MNs. Exposure times ranged from less than 10 years to greater than 20 years (Qian et al. 2016). A final study with 31 plutonium and reactor workers found that those exposed to high doses of Pu had a frequency of complex translocations that was 2.9% higher and a frequency of simple translocations that was 5.1% higher compared to unexposed workers. They also found that workers exposed to γ-rays had a frequency of complex translocations that was only 0.21% higher than that of controls, and a frequency of simple translocations that was 4% higher than controls (Hande et al., 2005).
Dose Concordance
There is a clear correlation between radiation dose (i.e., increasing amounts of energy deposition) and different clastogenic endpoints including dose-dependent increases in: dicentric aberrations(Schmid et al. 2002; Thomas et al. 2003; Tucker et al. 2005A; Suto et al. 2015; Mcmahon et al. 2016; Abe et al. 2018; Jang et al. 2019), centric rings (Tucker et al. 2005a) (Schmid et al. 2002; Thomas et al. 2003; Tucker et al. 2005A), acentric fragments (Loucas and Geard, 1994; Schmid et al. 2002; Thomas et al. 2003) , translocations (Hande et al., 2005; Tucker et al. 2005A; Tucker et al. 2005B; Suto et al. 2015; Abe et al. 2018; Jang et al. 2019), CNVs (Arlt et al. 2014), large deletions (Mcmahon et al. 2016), NPBs (Thomas et al. 2003), MNs (Tao et al., 1993; Tao et al., 1994; Thomas et al. 2003; Balajee et al. 2014), fragmented nuclei (Tao et al., 1993), strand breaks (Durante et al., 1998) and CAs in general (Williams et al., 1999; Evans et al., 2001; Hande et al., 2003; George et al., 2009; Mcmahon et al. 2016) (George et al. 2009).
Interestingly, MN structural complexity was likewise demonstrated to be dose-dependent between 1 and 10 Gy. MN were found to contain fragments from two or more different chromosomes at and above 2 Gy; between 5 and 10 Gy, MN contained material from 3 - 5 different chromosomes. These results suggest that MN formation appears to become increasingly more complex with higher doses of radiation due to the increasing number of acentric fragments and the resultant fusion of these fragments (Balajee et al. 2014). Of note, the photon energy of the radiation has an effect on the relationship between direct deposition of energy and the resulting CAs. Specifically, dicentric aberration frequency in human peripheral blood lymphocytes was observed to change with voltage of the ionizing radiation. As the X-ray voltage decreased from 60 kV to 10 kV, there was an increase in the number of dicentric aberrations (Schmid et al. 2002).
Time Concordance
Temporal concordance is well established. Energy deposition happens immediately upon radiation exposure, with an increased incidence of CAs documented minutes, hours or days after irradiation (Loucas and Geard, 1994; Durante et al., 1998; Schmid et al. 2002; Thomas et al. 2003; Tucker et al. 2005A; Tucker et al. 2005B; George et al. 2009; Meenakshi and Mohankumar 2013; Arlt et al. 2014; Balajee et al. 2014; Suto et al. 2015; Cheki et al. 2016; Mcmahon et al. 2016; Basheerudeen et al. 2017; Meenakshi et al. 2017; Abe et al. 2018; Jang et al. 2019).
Essentiality
Radiation exposure has been found to increase levels of CAs above background levels and lead to more complex damage, highlighting the essentiality of deposition of energy (Tao et al., 1994; Durante et al., 1998; Williams et al., 1999; Evans et al., 2001; Schmid et al., 2002; Hande et al., 2005; Wolf et al., 2008; George et al., 2009; Suto et al., 2015; Abe et al., 2018; Dalke et al., 2018; Bains et al., 2019; Jang et al., 2019; Udroiu et al., 2020). In the absence of radiation, there are minimal amounts of CAs. For example, abnormal karyotypes are half as likely in non-irradiated cells compared to irradiated cells (Wolf et al., 2008). Since deposited energy initiates events immediately, the removal of deposited energy, a physical stressor, also supports the essentiality of the key event. Studies that do not deposit energy are observed to have no downstream effects.

Uncertainties and inconsistencies:
Uncertainties and inconsistencies in this KER are as follows:
- An individual’s response to radiation can be affected by a large variety of factors. Many of them cannot be controlled in a study, therefore leading to inconsistencies in results (Bender et al., 1988).
- When an organism is exposed to an initial low radiation dose followed by a higher dose, it can initiate an adaptive response, therefore decreasing the resulting damage. Day et al. also found this to be applicable when a low radiation dose was followed by an even lower dose (2007).

Known modulating factors:
Modulating Factor | Details | Effects on the KER | References
Sex | Females | Females were found to have increased aberrant cells and chromosome breaks relative to males. | Maffei et al., 2004
Age | Increased or decreased age | Increases in age were associated with increased CAs. However, it has also been found that young organisms are more sensitive to radiation. One possible explanation for this is that dividing cells are more radiosensitive than those that are quiescent. | Blakely, 2012; Santovito et al., 2013; Vellingiri et al., 2014
Smoking | Smoking status | Smoking was found to increase chromosomal damage. Chromosome breaks were found to be significantly increased in smokers relative to non-smokers. Likewise, blood samples from smokers that were exposed to radon gas had lymphocytes with significantly increased dicentric aberrations, acentric fragments, chromatid breaks, MN, and NPBs relative to lymphocytes from non-smokers also exposed to radon gas. | Maffei et al., 2004; Meenakshi and Mohankumar 2013; Meenakshi et al., 2017
Hyperthermia | Increased temperature | In cells exposed to hyperthermic conditions (41°C for 1 h) followed by radiation (4 Gy), there were significant increases in chromosomal translocations and chromosomal fragments at 1 and at 24 h post-exposure, respectively, as compared to cells exposed only to radiation. | Bergs et al., 2016
DNA ligase IV | Presence | DNA ligase IV helps prevent DNA degradation and increase accurate DNA rejoining, therefore decreasing chromosome breaks and radiation-induced MN. | Smith et al., 2003; Foray et al., 2016
Genetic syndromes | Cockayne syndrome, AT-like disorder, Nijmegen breakage syndrome, Bloom’s syndrome, xeroderma pigmentosum, Fanconi anemia, and ataxia telangiectasia | The presence of one of these conditions can increase the number of CAs. | Bender et al., 1988; Foray et al., 2016
Antioxidants or antigenotoxic agents | Increased concentration, examples include dimethyl sulfoxide (DMSO) | The compounds can help decrease the frequency of CAs after irradiation. | Yang, 1999; Kim and Lee, 2007

Quantitative understanding:
Quantitative understanding of this linkage suggests that CA frequency can be predicted from the radiation, as per the representative examples provided below. When predicting this relationship, the characteristics of the radiation and the model system should be taken into account (Smith et al. 2003; Hunter and Muirhead 2009). It is widely accepted that the deposition of energy, at all doses, results in immediate ionization events, followed by downstream events. The following tables provide representative examples of the relationship, unless otherwise indicated, all data is significantly significant.
Dose Concordance
Reference | Experiment Description | Result
Suto et al., 2015 | In vitro. Human peripheral blood lymphocytes were exposed to 60Co γ-rays at 0 – 300 mGy and 5 mGy/sec. The number of dicentrics and translocations in chromosomes 1, 2, and 4 were determined using three differentially colored chromosome painting probes. | Study of human peripheral blood lymphocytes from a healthy donor subjected to γ-ray radiation in the dose (D) range of 0 - 300 mGy found a calculated CA rate (y) of dicentrics, translocations and dicentrics+translocations (of the quadratic form, y = a + bD + bD^2) found - dicentrics + translocations (a,b,c := 0.0023 ± 0.0003, 0.0015 ± 0.0058, 0.0819 ± 0.0225), dicentrics (a,b,c := 0.0004 ± 0.0001, 0.0008 ± 0.0028, 0.0398 ± 0.0117), translocations (a,b,c := 0.0019 ± 0.0003, 0.0008 ± 0.0028, 0.0398 ± 0.0117).
Abe et al., 2018 | In vitro. Human mononuclear blood cells from five donors (four males aged 23, 35, 44, and 55 years old, and a 33-year-old female) were exposed to 60Co γ-rays at 0 – 1000 mGy. The dose rate in the irradiator was 26.6 mGy/min with an additional 6.42 mGy to the sample while entering and leaving the irradiation source. None of the subjects had a history of radiotherapy, smoking, or chemotherapy. The number of dicentrics and translocations in chromosomes 1, 2, and 4 were determined using Giemsa staining and Centromere-FISH staining. | Study of human mononuclear blood cells from healthy donors; analyzed for dicentric chromosomes. Exposure to γ-ray doses (D) in the 0 - 1000 mGy range. Quadratic form fit for the CA rate in Giemsa staining and Centromere-FISH staining cases (y) (of the form y = a + bD + cD^2) found to be: Giemsa staining: (a,b,c := 0.0013 ± 0.0005, 0.0067 ± 0.0071, 0.0313 ± 0.0091), Centromere-FISH staining (a,b,c := 0.0010 ± 0.0004, 0.0186 ± 0.0081, 0.0329 ± 0.0104). Study of mononuclear blood cells from healthy donors; analyzed for translocations. Exposure to γ-ray doses (D) in the 0 - 1000 mGy range. Quadratic form fit for the CA rate (y) before and after donor age adjustment (of the form y = a + bD + cD^2) found to be: before donor age adjustment: (a,b,c := 0.0053 ± 0.0009, 0.259 ± 0.0127, 0.0826 ± 0.0161), after donor age adjustment (a,b,c := 0.0015 ± 0.0009, 0.0049 ± 0.0155, 0.1033 ± 0.0223).
Jang et al., 2019 | In vitro. Human peripheral blood lymphocytes from four different donors (two males, 36 and 22 years old, and two females, 28 and 24 years old) were exposed to 6 MV X-rays at 0-5 Gy and 0.5 Gy/min. None of the subjects had a history of chemotherapy, smoking, or radiotherapy. The number of dicentrics and translocations in chromosomes 1, 2, and 4 were determined using Giemsa staining and chromosome painting, respectively. | Human peripheral blood lymphocytes studied from healthy donors. Lymphocytes irradiated with X-rays in a dose (D) range 0 - 5 Gy. Calculated CA rate from dicentrics or translocations (y) (of the form y = a + bD + cD^2). Dicentrics, (a,b,c := 0.0011 ± 0.0004, 0.0119 ± 0.0032, 0.0617 ± 0.0019). Translocations, (a,b,c := 0.0015 ± 0.0004, 0.0048 ± 0.0024, 0.0237 ± 0.0014).
Schmid et al., 2002 | In vitro. Human peripheral blood lymphocytes from one male donor were exposed to 29 kV X-rays at 0.115 – 2.194 Gy and at 0.009 – 0.140 Gy/min. CAs were determined with fluorescence plus Giemsa staining. | Study of various X- and γ-ray types irradiating peripheral human blood lymphocytes, analyzed dicentrics and acentrics (10, 29, 60, 220 kV X-rays & Cs-137, Co-60 γ-rays). See Schmid et al. (2002) for details on equations.
George et al., 2009 | In vitro. HF19 normal primary lung fibroblasts, AT primary fibroblasts, NSB1-deficient primary fibroblasts, M059K glioblastoma cells, and M059J glioblastoma cells were exposed to iron nuclei (1000 MeV/nucleon, 0.2 – 0.5 Gy/min, average LET of 151 keV/um), and 137Cs γ-rays (0.2 – 1 Gy/min) at 0 – 3 Gy. CAs in chromosomes 1, 2, 4, and 11 were determined using FISH staining. | γ-rays and iron nuclei irradiating HF19 normal primary lung fibroblasts; Ataxia telangiectasia (AT) primary fibroblasts; NSB1-deficient primary fibroblasts (Nijmegen breakage syndrome); M059K glioblastoma cells & M059J glioblastoma cells (lack DNA-dependent protein kinase activity). Dose range of 0 - 3 Gy. See Table 5 & 6 of George et al. (2009) for details on equations.
Wolf et al. 2008 | In vivo. Female, C57BL/6 mice received head-only exposure to 11 Gy soft X-rays. Mice were either 2 or 26 months-old at irradiation. 6 were irradiated and 6 were non-irradiated controls. Chromosomal aberrations were detected using Wright-trypsin G-banding. | Irradiation of eight-week-old mice with 11 Gy of X-rays increased the number of abnormal chromosomes from 15 (control) to 27. Irradiation of 26-month-old mice with 11 Gy of X-rays increased the number of abnormal chromosomes from 0 (control) to 30). However, the significance of these results was not indicated.
Williams et al., 1999 | In vitro. Human lymphocyte cells were exposed to Fe ions (0 – 1 Gy, 1 GeV incident energy), 137Cs photons (0 – 7.5 Gy, 83 cGy/min), and protons (5 Gy, 250 keV incident energy). Chromosomal aberrations were identified using Leishman’s stain. | CAs rose from 0 to 0.001, 0.004, 0.014, and 0.017 after exposure to 1 Gy 137Cs, 1 Gy Fe, 5 Gy 137Cs, and 5 Gy energetic photons respectively.
Evans et al., 2001 | In vitro. TK6 and WTK1 human lymphoblastoid cells were exposed to 56Fe ions (0 – 2.25 Gy, 1087 MeV/nucleon) and 137Cs γ-rays (0 – 4 Gy, 0.87 – 0.92 Gy/min). CAs were assessed using Giemsa staining. | Exposure to higher doses resulted in increased amounts of aberrant cells. For example, in TK6 cells after 56Fe irradiation, 0% of cells were aberrant in the control, 19% were aberrant after 0.63 Gy, and 66% were aberrant after 2.25 Gy. Additionally, 56Fe ions induced increased numbers of aberrant cells when compared to 137Cs γ-rays.
Hande et al., 2005 | In vivo. Lymphocytes from 31 Russian reactor and plutonium workers were exposed to plutonium ions and γ-rays. Highly exposed plutonium workers received 1.1 Gy of Pu and 1.5 Gy of γ-rays. Moderately exposed plutonium workers received 0.19 Gy of Pu and 0.19 Gy of γ-rays. Reactor workers received only 2.3 Gy of γ-rays. Values are averages. CAs were detected using the mFISH assay. | The amount of interchromosomal complex translocations were 2.9, 0.23, and 0.21% higher than controls in workers highly exposed, moderately exposed, and exposed to only γ-rays, respectively. The amount of interchromosomal simple translocations were 5.1, 1.5, and 4% higher than controls in workers highly exposed, moderately exposed, and exposed to only γ-rays, respectively.
Durante et al., 1998 | In vitro. Human male lymphocyte cells were exposed to carbon ions (5 Gy, 290 meV/nucleon, 42 keV/μm), neon ions (7 Gy, 400 MeV/nucleon, 31 keV/μm), hydrogen ions (1, 3, 5, 7 Gy, 0.4 keV/μm), and iron ions (0.5, 0.75, 1, 2, Gy, 1000 MeV/nucleon, 140 keV/μm). Chromosomal aberrations were detected using DAPI-counterstaining the PAINT classification. | As the dose increased from 0 to 7 Gy, the number of DNA breaks per human male lymphocyte cell also increased from 0 to 1.2. This included data using iron ions, hydrogen ions, carbon, and neon.
Tao et al., 1994 | In vivo. 90 – 110-day old B6CF1/Anl mice received irradiation to the anterior 2/3 of the body with 60Co γ-rays (10 – 40 cGy), 20Ne (670 MeV/amu, 25 keV/um), 56Fe (600 MeV/amu, 193 keV/um), 93Nb (600 MeV/amu, 464 keV/um), 139La (593 MeV/um, 953 keV/um). All stressors except 60Co delivered 10, 20, 40, 80, 160, and 320 cGy. Doses were delivered to the anterior 2/3 of the body. CAs were detected using a modified Feulgen method 64 weeks post-exposure. | Mouse lenses exposed to all radiation types showed increased MN number per whole mount at increasing doses from 10 to 160 cGy. For example, irradiation from 56Fe particles led to a MN number of 10 after 10 cGy and an MN number of 100 after 160 cGy.
Bains et al., 2019 | In vitro. Human LECs were exposed to X-rays at 0, 0.001, 0.01, 0.02, 0.1, 1, and 2 Gy. Doses of 0.1, 1.0, and 2.0 had a dose rate of 0.58 Gy/min. 0.001, 0.01 and 0.02 Gy at 0.022 Gy/min. The γ-H2AX assay was used to determine the number of telomere dysfunction induced foci (TIF). | At 30 min after irradiation, the number of TIF/human lens epithelial cell remained almost 0 after exposure to 0, 0.001, and 0.01 Gy. It then rose quickly to 4.75 TIF/cell at 2 Gy.
Udroiu et al., 2020 | In vitro. Human LECs were exposed to X-rays at 25, 51.25, 135, 235, and 300 mGy at 0.51, 0.15, and 0.228 Gy/min. The micronuclei frequency was measured with a cytokinesis-blocked micronucleus assay. | In human LECs exposed to 25 – 300 mGy the micronuclei frequency increased steadily, reaching 2.4x control at the maximum dose.
Dalke et al., 2018 | In vivo. 10-week-old, mixed sex B6C3F1 and B6RCF1 hybrid mice received whole-body exposure to 0.063, 0.125, and 0.5 Gy 60Co γ-rays at 0.063 Gy/min. CAs were assessed using Giemsa staining. | In heterozygous Ercc2 mutants, 12 months after irradiation, the number of aberrations/cell rose from 0.1 (control) to 0.82 (0.5 Gy). There was also a slightly smaller increase after 18 months where the number of chromosomal aberrations/cell rose from 0.1 (control) to 0.3 (0.5 Gy). In wild type mice the largest increase occurred after 12 months where the number of aberrations/cell rose from 0.12 (control) to 0.32 (0.5 Gy).
Time Concordance
Reference | Experiment Description | Result
Tucker et al., 2004 | In vivo. 7-week-old female C57BL/6 mice transgenic for lacZ received whole-body exposure to 1 Gy of 26Fe ions at 1 Gy/min. Aberrations on chromosomes 1, 2, 3, and 8 were determined with a FISH assay. | Lymphocytes from mice exposed immediately to 1 Gy of iron ions had 19 translocations per 100 cells, 14 acentric fragments per 100 cells, and 10 dicentric chromosomes per 100 cells at 1 week post-irradiation.
Tao et al., 1994 | In vivo. 90 – 110-day old B6CF1/Anl mice received irradiation to the anterior 2/3 of the body with 60Co γ-rays (10 – 40 cGy), 20Ne (670 MeV/amu, 25 keV/um), 56Fe (600 MeV/amu, 193 keV/um), 93Nb (600 MeV/amu, 464 keV/um), 139La (593 MeV/um, 953 keV/um). All stressors except 60Co delivered 10, 20, 40, 80, 160, and 320 cGy. Doses were delivered to the anterior 2/3 of the body. CAs were detected using a modified Feulgen method. | Mouse lenses exposed immediately to all radiation types showed increased MN number per whole mount at increasing doses from 10 to 160 cGy at 64 weeks post-irradiation. For example, irradiation from 56Fe particles led to a MN number of 10 after 10 cGy and an MN number of 100 after 160 cGy at 64 weeks post-irradiation.
Tao et al., 1993 | In vivo. 90 – 110-day old female B6CF mice received irradiation to the anterior 2/3 of the body with 10, 20, 40, 80, 160, and 320 cGy of protons: 250 MeV, LET 0.4 keV/um. 20Ne: 670 MeV/amu, LET 25 keV/um. 56Fe: 600 MeV/amu, LET 183 keV/um. 56Fe: 350 MeV/amu, LET 219 keV/um. 93Nb: 600 MeV/amu, LET 464 keV/um. 139La: 593 MeV/amu, 953 keV/amu. Fragmented nuclei (FN) and MN were detected using a modified Feulgen staining method or haematoxylin and eosin staining. | In mice immediately irradiated with iron ions, the number of FN in the whole mount of lens cells increased from 1.5 FN (control) to 11 FN at 160 cGy after 64 weeks. The number of FN in the meridional rows increased from 0 (control) to 6 FN at 160 cGy after 64 weeks as well. The number of MN on the whole mount also increased from 0 to 100 at 160 cGy after 64 weeks. Similar changes were also observed with the other radiation types.
Belkacémi et al., 2001 | In vitro. Bovine lens cells were exposed to 10 Gy at 2 Gy/min from a linear accelerator. The Hoechst 33342 fluorescence was used to measure chromosomal aberrations. | In lens cells immediately irradiated with X-rays, Hoechst 33342 fluorescence increased 13%, 25%, and 32% above controls at 24, 72, and 96 h post-irradiation, respectively.
Bains et al., 2019 | In vitro. Human LECs were exposed to X-rays at 0, 0.001, 0.01, 0.02, 0.1, 1, and 2 Gy. Doses of 0.1, 1.0, and 2.0 had a dose rate of 0.58 Gy/min. 0.001, 0.01 and 0.02 Gy at 0.022 Gy/min. | In human LECs immediately exposed in vitro to 0.02 Gy, the number of telomere dysfunction-induced foci (TIF)/cell increased to 3x control 30 min post-irradiation.
Dalke et al., 2018 | In vivo. 10-week-old, mixed sex B6C3F1 and B6RCF1 hybrid mice received whole-body exposure to 0.063, 0.125, and 0.5 Gy 60Co γ-rays at 0.063 Gy/min. CAs were assessed using Giemsa staining. | In mice immediately exposed to 0.125-0.5 Gy of γ-rays, CAs were observed after 12 months, increasing to a maximum of 0.82 CAs/cell at 0.5 Gy.

Response-response relationship:
There is evidence of a positive response-response relationship between the radiation dose and the frequency of CAs (Tao et al., 1993; Tao et al., 1994; Durante et al., 1998; Williams et al., 1999; Belkacémi et al., 2001; Evans et al., 2001; Schmid et al. 2002; Thomas et al. 2003;Tucker et al., 2004; Hande et al., 2005; Tucker et al. 2005a; Tucker et al. 2005b; Wolf et al., 2008; George et al. 2009; Arlt et al. 2014; Balajee et al. 2014; Suto et al. 2015; Mcmahon et al. 2016; Abe et al. 2018; Dalke et al., 2018; Bains et al., 2019; Jang et al. 2019; Udroiu et al., 2020). Most studies found that the response-response relationship was linear-quadratic (Schmid et al. 2002; Suto et al. 2015; Foray et al., 2016; Abe et al. 2018; Jang et al. 2019). One study, however, reported different results when CAs were examined across five cell lines that had been irradiated with either iron nuclei or γ-rays. For complex aberrations in three types of fibroblasts (two of which were deficient in DNA repair), the best fit was a quadratic relationship for both γ-rays and iron ions; for simple aberrations induced by iron ions in these cells, there was a linear relationship found. In two tumor cell lines, a linear response was defined for simple aberrations for both types of radiation, while the response for complex aberrations was not well-defined by the models that were evaluated (George et al. 2009).

Time scale:
The time scale relationship between radiation exposure and the frequency of CAs has been examined. Most studies search for CAs hours, days, weeks, or even years after exposure to radiation (Loucas and Geard, 1994; Durante et al., 1998; Schmid et al. 2002; Thomas et al. 2003; Tucker et al., 2004; Tucker et al. 2005a; Tucker et al. 2005b; George et al. 2009; Meenakshi and Mohankumar 2013; Arlt et al. 2014; Balajee et al. 2014; Han et al. 2014; Suto et al. 2015; Cheki et al. 2016; Mcmahon et al. 2016; Basheerudeen et al. 2017; Meenakshi et al. 2017; Abe et al. 2018; Jang et al. 2019) ; this makes it particularly difficult to identify CA induction in relation to the deposition of energy by ionizing radiation. There is an account, however, of CAs appearing within 20 minutes of irradiation, with levels peaking at 40 min and plateauing for the remainder of the experiment (up to 100 min) (Mcmahon et al. 2016). CAs have also been documented 2 - 3 h after radiation exposure, with frequency being shown to increase slightly at 24 h (Basheerudeen et al. 2017). CA frequency begins to decrease after exposure, but not all aberrations are repaired (Loucas and Geard, 1994; Durante et al., 1998; Tucker et al., 2004). This process also appears to depend on LET, with strand breaks induced by radiation with a lower LET able to be repaired quicker than those induced by a higher LET (Durante et al., 1998). Furthermore, a study examining CAs in human blood samples for 2 - 7 days following irradiation with γ-rays found that CAs were present at the 2-day mark, but had declined by day 7 (Tucker et al. 2005a; Tucker et al. 2005b) to suspected asymptotic minimum levels (Tucker et al. 2005b). For translocations specifically, the relationship between time and translocation frequency was found to be linear at low doses (0 - 0.5 Gy) and linear quadratic at higher doses (0.5 - 4 Gy) (Tucker et al. 2005b). The sharpest decline over the 7 days was found in dicentrics, acentric fragments, and ring chromosomes (Tucker et al. 2005a).
Interestingly, in vivo radiation exposure has been shown to induce long-lasting CAs in a relatively short time-frame. When lymphocytes from patients undergoing an interventional radiology procedure were compared pre-procedure and 2-3 h post-procedure, there were significant increases in chromatid-type aberrations, chromosome-type aberrations, dicentrics and MN in post-procedure lymphocytes)(Basheerudeen et al. 2017). Similarly, lymphocytes from subjects exposed to radiation 32-41 years prior to blood collection were found to have significantly increased chromosome-type aberrations (acentric fragments, dicentrics and translocations) and MN relative to unexposed controls (Han et al. 2014). Taken together, the results from these two studies suggest that CAs are not only induced within mere h of radiation exposure, but that these radiation-induced CAs may also endure for several decades.

Feedback loops:
Not identified.

Taxonomic applicability:
This KER is plausible in all life stages, sexes, and organisms with chromosomes. The majority of the evidence is from in vivo adult mice and human, and bovine in vitro models.

References:
Abe, Y. et al. (2018), "Dose–response curves for analyzing of dicentric chromosomes and chromosome translocations following doses of 1000 mGy or less, based on irradiated peripheral blood samples from fi ve healthy individuals.", J. Radiat. Res., 59(1):35–42. doi:10.1093/jrr/rrx052.
Adewoye, A.B. et al. (2015), "Mutation induction in the mammalian germline.", Nature Comm. 6:(6684), doi:10.1038/ncomms7684.
Arlt, M.F. et al. (2014), "Copy number variants are produced in response to low-dose ionizing radiation in cultured cells", Envrion. and Mol. Mutagen, 55(2):103–113. doi:10.1002/em.21840.
Bains, S. K. et al. (2019), “Effects of ionizing radiation on telomere length and telomerase activity in cultured human lens epithelium cells”, International journal of radiation biology, Vol. 95/1, Taylor & Francis, Abingdon, https://doi.org/10.1080/09553002.2018.1466066
Balajee, A.S. et al. (2014), "Multicolour FISH analysis of ionising radiation induced micronucleus formation in human lymphocytes.", Mutagenesis, 29(6):447–455. doi:10.1093/mutage/geu041.
Barquinero JF, Stephan G and Schmid E. 2004. Effect of americium-241 alpha-particles on the dose-response of chromosome aberations in human lymphocytes analysed by fluorescence in situ hybridization. Int J Radiat Biol. 80(2):155-164.
Basheerudeen, S.S. et al. (2017), "Entrance surface dose and induced DNA damage in blood lymphocytes of patients exposed to low-dose and low-dose-rate X-irradiation during diagnostic and therapeutic interventional radiology procedures.", Mutat Res Gen Tox En. 818(April):1–6., doi:10.1016/j.mrgentox.2017.04.001.
Bauchinger, M. and E. Schmid, (1998), LET dependence of yield ratios of radiation-induced intra- and interchromosomal aberrations in human lymphocytes., Int J Radiat Biol., Jul;74(1):17-25. doi: 10.1080/095530098141681
Bauchinger, M. et al., (1994), Chromosome aberrations in peripheral lymphocytes from occupants of houses with elevated indoor radon concentrations., Mutat Res., Oct 1;310(1):135-42
Belkacémi, Y. et al. (2000), “Ionizing radiation-induced death in bovine lens epithelial cells: Mechanisms and influence of irradiation dose rate”, International journal of cancer, Vol. 90/3, John Wiley & Sons, Inc, New York, https://doi.org/10.1002/1097-0215(20000620)90:3<138::AID-IJC3>3.0.CO
Belkacémi, Y. et al. (2001), “Lens epithelial cell protection by aminothiol WR-1065 and anetholedithiolethione from ionizing radiation”, International journal of cancer, Vol. 96/S1, Wiley, New York, https://doi.org/10.1002/ijc.10346
Bender, M.A. et al. (1988), "Current status of cytogenetic procedures to detect and quantify previous exposures to radiation.", Mutat Res Genet Toxicol. 196(2):103–159. doi:10.1016/0165-1110(88)90017-6.
Bergs, J.W. et al. (2016), "Dynamics of chromosomal aberrations, induction of apoptosis, BRCA2 degradation and sensitization to radiation by hyperthermia.", Int. J. Mol. Med., 38(1):243–250. doi:10.3892/ijmm.2016.2611.
Bilbao A, Prosser JS, Edwards AA, Moody JC, Lloyd DC. 1989. The Induction of Micronuclei in Human Lymphocytes by in vitro Irradiation with Alpha Particles from Plutonium-239. Int J Radiat Biol. 56(3):287-292.
Blakely, E. A. (2012), “Lauriston S. Taylor lecture on radiation protection and measurements: what makes particle radiation so effective?”, Health physics, Vol. 103/5, Health Physics Society, United States, https://doi.org/10.1097/HP.0b013e31826a5b85
Bonassi, S. et al. (2008), "Chromosomal aberration frequency in lymphocytes predicts the risk of cancer: results from a pooled cohort study of 22,358 subjects in 11 countries.", Carcinogenesis, 29(6):1178–1183. doi:10.1093/carcin/bgn075.
Brooks AL. 1975. Chromosome damage in liver cells from low dose rate alpha, beta, and gamma irradiation: derivation of RBE. Sci. 190(4219):1090-1092.
Chatterjee, N., & Walker, G. C. (2017),. “Mechanisms of DNA damage, repair, and mutagenesis”,. Environmental and molecular mutagenesis, 58(5), 235–263,. https://doi.org/10.1002/em.22087
Cheki, M. et al. (2016), "The radioprotective effect of metformin against cytotoxicity and genotoxicity induced by ionizing radiation in cultured human blood lymphocytes.", Mutat Res - Genet Toxicol Environ Mutagen. 809:24–32. doi:10.1016/j.mrgentox.2016.09.001.
Christensen, D.M. (2014), "Management of Ionizing Radiation Injuries and Illnesses, Part 3: Radiobiology and Health Effects of Ionizing Radiation.", J. Am. Osteopath Assoc., 114(7):556–565. doi:10.7556/jaoa.2014.109.
Cornforth MN, Bailey SM, Goodwin EH. 2002. Dose Responses for Chromsome Aberrations Produced in Noncycling Primary Human Fibroblasts by Alpha Particles, and by Gamma Rays Delivered at Sublimating Low Dose Rates. Radiat Res. 158:43-53.
Curwen GB, Tawn EJ, Cadwell KK, Guyatt L, Thompson J, Hill MA. 2012. mFISH Analysis of Chromsome Aberrations Induced In Vitro by Alpha-Particle Radiation: Examination of Dose-Response Relationships. Radiat Res. 178:414-424.
Dalke, C. et al. (2018), “Lifetime study in mice after acute low-dose ionizing radiation: a multifactorial study with special focus on cataract risk”, Radiation and environmental biophysics, Vol. 57/2, Springer, Berlin/Heidelberg, https://doi.org/10.1007/s00411-017-0728-z
Day, T.K. et al. (2007), "Adaptive Response for Chromosomal Inversions in pKZ1 Mouse Prostate Induced by Low Doses of X Radiation Delivered after a High Dose.", Radiat Res. 167(6):682–692. doi:10.1667/rr0764.1.
Durante M, Grossi GF, Napolitano M, Pugliese M, Gialanella G. 1992. Chromsome damage induced by high-LET alpha-particles in plateau-phase C3H 10T1/2 cells. Int J Radiat Biol. 62(5):571-580.
Durante et al. (1998), “Rejoining and misrejoining of radiation-induced chromatin breaks. IV. Charged particles”, in Radiation Research, Radiation Research Society, Oak Brook. DOI: 10.2307/3579784
Edwards AA, Purrott RJ, Prosser JS, Lloyd DC. 1980. The induction of chromosome aberrations in human lymphocytes by alpha-radiation. Int J Radiat Biol. 38(1):83-91.
Evans, H. H. et al. (2001), “Genotoxic effects of high-energy iron particles in human lymphoblasts differing in radiation sensitivity”, Radiation research, Vol. 156/2, Radiation Research Society, Oak Brook, https://doi.org/10.1667/0033-7587(2001)156[0186:GEOHEI]2.0.CO
Foray, N. et al. (2016), “Individual response to ionizing radiation”, Mutation research, Elsevier B.V, Amsterdam, https://doi.org/10.1016/j.mrrev.2016.09.001
duFrain RJ, Littlefield G, Joiner EE, Frome EL. 1979. Human Cytogenetic Dosimetry: A Dose-Response Relationship for Alpha Particle Radiation from 241Am. Health Phys. 37:279-289.
Franken NAP, Hovingh S, Cate RT, Krawczyk P, Stap J, Hoebe R, Aten J, Barendsen GW. 2012. Relative biological effectiveness of high linear energy transfer alpha-particles for the induction of DNA-double-strand breaks, chromosome aberrations and reproductive cell death in SW-1573 lung tumour cells. Oncol reports. 27:769-774.
George, A., R. Dey & V.B. Dqhumhh (2014), "Nuclear Anomalies, Chromosomal Aberrations and Proliferation Rates in Cultured Lymphocytes of Head and Neck Cancer Patients.", Asian Pacific journal of cancer prevention. 15(3):1119-1123. doi:10.7314/APJCP.2014.15.3.1119.
George, K.A. et al. (2009), "Dose Response of γ Rays and Iron Nuclei for Induction of Chromosomal Aberrations in Normal and Repair-Deficient Cell Lines Dose Response of c Rays and Iron Nuclei for Induction of Chromosomal Aberrations in Normal and Repair-Deficient Cell Lines.", Radiat. Res., 171(6):752–763.doi: 10.1667/RR1680.1.
George, K. et al. (2010), “Persistence of space radiation induced cytogenetic damage in the blood lymphocytes of astronauts”, Mutation Research, Vol. 701/1, Elsevier, Amsterdam, https://doi.org/10.1016/j.mrgentox.2010.02.007
Guerrero-Carbajal, C., A.A. Edwards & D.C. Lloyd (2003), "Induction of chromosome aberration in human lymphocytes and its dependence on X ray energy. Radiat Prot Dosimetry.", Radiat. Prot. Dosimetry 106(2):131–135. doi:10.1093/oxfordjournals.rpd.a006342.
Hada, M. & A.G. Georgakilas (2008), "Formation of Clustered DNA Damage after High-LET Irradiation: A Review.", J. Radiat. Res., 49(3):203–210. doi:10.1269/jrr.07123.
Hagmar, L. et al. (2004), "Impact of Types of Lymphocyte Chromosomal Aberrations on Human Cancer Risk : Results from Nordic and Italian Cohorts.", Cancer Res., 64(6):2258–2263. doi: 10.1158/0008-5472.CAN-03-3360.
Hamza VZ and Mohankumar MN. 2009. Cytogenetic damage in human blood lymphocytes exposed in vitro to radon. Mutat Res. 661(1-2):1-9.
Han. L. et al. (2014), "Cytogenetic analysis of peripheral blood lymphocytes, many years after exposure of workers to low-dose ionizing radiation.", Mutat. Res. Genet. Toxicol. Environ. Mutagen. 1(771):1–5, doi: 10.1016/j.mrgentox.2014.06.003
Hande, M.P. et al., (2003), Past Exposure to Densely Ionizing Radiation Leaves a Unique Permanent Signature in the Genome., Am J Hum Genet. 72:1162-1170. doi: 10.1086/375041.
Hande, M. P. et al. (2005), “Complex chromosome aberrations persist in individuals many years after occupational exposure to densely ionizing radiation: an mFISH study”, Genes chromosomes & cancer, Vol. 44/1, Wiley, Hoboken, https://doi.org/10.1002/gcc.20217
Hunter, N. & C.R. Muirhead (2009), "Review of relative biological effectiveness dependence on linear energy transfer for low-LET radiations Review of relative biological effectiveness dependence.", J. Radiol. Prot. 29(1):5-21, doi:10.1088/0952-4746/29/1/R01.
Jang, M. et al. (2019), "Dose Estimation Curves Following In Vitro X-ray Irradiation Using Blood From Four Healthy Korean Individuals.", Ann. Lab. Med. 39(1):91–95, doi: 10.3343/alm.2019.39.1.91.
Karthik K, Rajan V, Pandey BN, Sivasubramanian K, Paul SFD, Venkatachalam P, 2019. Direct and bystander effects in human blood lymphocytes exposed to 241Am alpha particles and the relative biological effectiveness using chromosomal aberration and micronucleus assay. Int J Radiat Biol. 95(6):725-736.
Kim, Jeoum Nam and B. M. Lee (2007), “Risk factors, health risks, and risk management for aircraft personnel and frequent flyers”, Journal of toxicology and environmental health, Taylor & Francis Group, England, https://doi.org/10.1080/10937400600882103
Kozbenko, T. et al. (2022), “Deploying elements of scoping review methods for adverse outcome pathway development: a space travel case example”, International Journal of Radiation Biology, 1–12. https://doi.org/10.1080/09553002.2022.2110306
Li, W. A. Lee & P.K. Gregersen (2009), "Copy-number-variation and copy-number-alteration region detection by cumulative plots.", BMC Bioinformatics, 10(Suppl. 1):S67, doi:10.1186/1471-2105-10-S1-S67.
Lorat. Y. et al. (2015), "Nanoscale analysis of clustered DNA damage after high-LET irradiation by quantitative electron microscopy – The heavy burden to repair.", DNA Repair (Amst). 28:93–106. doi:10.1016/j.dnarep.2015.01.007.
Loucas BD, Durante M, Bailey SM, Cornforth MN. 2013. Chromosome Damage in Human Cells by Gamma Rays, Alpha Particles and Heavy Ions: Track Interactions in Basic Dose-Response Relationships. Radiat Res. 179(1):9-20.
Loucas, B. D and C. R. Geard (1994), “Kinetics of chromosome rejoining in normal human fibroblasts after exposure to low- and high-LET radiations”, Radiation research, Vol. 138/3, Radiation Research Society, Oak Brook, https://doi.org/10.2307/3578683
Maffei, F. et al. (2004), "Spectrum of chromosomal aberrations in peripheral lymphocytes of hospital workers occupationally exposed to low doses of ionizing radiation.", Mutat Res., 547(1-2):91–99. doi:10.1016/j.mrfmmm.2003.12.003.
McMahon, S.J. et al. (2016), "Mechanistic Modelling of DNA Repair and Cellular Survival Following Radiation-Induced DNA Damage.", Nat. Publ. Gr.(April):1–14. doi:10.1038/srep33290.
Meenakshi, C. & M.N. Mohankumar (2013), "Synergistic effect of radon in blood cells of smokers - An in vitro study.", Mutat. Res., 757(1):79–82. doi: 10.1016/j.mrgentox.2013.06.018.
Meenakshi, C., K. Sivasubramanian & B. Venkatraman (2017), "Nucleoplasmic bridges as a biomarker of DNA damage exposed to radon.", Mutat Res - Genet Toxicol Environ Mutagen. 814:22–28. doi:10.1016/j.mrgentox.2016.12.004.
Mestres M, Caballin MR, Schmid E, Stephan E, Stephan G, Sachs R, Barrios L, Barquinero JF. 2004. Analysis of alpha-particle induced chromosome aberrations in human lymphocytes, using pan-centromeric and pan-telomeric probes. 80(10):737-744.
Mill AJ, Wells J, Hall SC, Butler A. 1996. Micronucleus Induction in Human Lymphocytes: Comparative Effects of X Rays, Alpha Particles, Beta Particles and Neutrons and Implications for Biological Dosimetry. Radiat Res. 145:575-585.
Moquet JE, Fernandex JL, Edwards AA, Lloyd DC. 2001. Lymphocytes Chromsomal Aberrations and Their Complexity Induced In Vitro by Plutonium-239 Alpha-Particles and Detected by FISH. Cell Mol Biol. 47(3):549-556.
Morishita, M. et al. (2016), "Chromothripsis-like chromosomal rearrangements induced by ionizing radiation using proton microbeam irradiation system.", Oncotarget, 7(9):10182-10192, doi:10.18632/oncotarget.7186.
Nagasawa H, Little JB, Inkret WC, Carpenter S, Thompson K, Raju MR, Chen DJ, Strniste GF. 1990a. Cytogenetic effects of extremely low doses of plutonium-238 alpha-particle irradiation in CHO K-1 cells. Mutat Res. 244:233-238.
Nagasawa H, Robertson J, Little JB. 1990b. Induction of chromosomal aberrations and sister chromatid exchanges by alpha particles in density-inhibited cultures of mouse 10T1/2 and 3T3 cells. Int J Radiat Biol. 57(1):35-44.
Nikitaki, Z. et al. (2016), "Measurement of complex DNA damage induction and repair in human cellular systems after exposure to ionizing radiations of varying linear energy transfer (LET).", Free Radic. Res., 50(Sup1):S64-S78, doi:10.1080/10715762.2016.1232484.
Okayasu, R. (2012), "Heavy ions — a mini review.", 1000:991–1000. doi:10.1002/ijc.26445.
Puig R, Pujol M, Barrios L, Caballin MR, Barquinero J-F. 2016. Analysis of alpha-particle-induced chromosomal aberrations by chemically-induced PCC. Elaboration of dose-effect curves. Int J Radiat Biol. 92(9):493-501.
Purrott RJ, Edwards AA, Lloyd DC, Stather JW. 1980. The induction of chromosome aberrations in human lymphocytes by in vitro irradiation with alpha-particles from plutonium-239. Int J Radiat Biol. 38(3):277-284.
Qian, Q.Z. et al. (2016), "Effects of Ionising Radiation on Micronucleus Formation and Chromosomal Aberrations in Chinese Radiation Workers.", Radiat. Prot. Dosimetry, 168(2):197–203. doi: 10.1093/rpd/ncv290.
Sage, E. & N. Shikazono (2017), "Radiation Induced clustered DNA lesions : Repair and mutagenesis.", Free Radic Biol Med. 107(December 2016):125–135. doi:10.1016/j.freeradbiomed.2016.12.008.
Santovito, A., P. Cervella & M. Delpero (2013), "Increased frequency of chromosomal aberrations and sister chromatid exchanges in peripheral lymphocytes of radiology technicians chronically exposed to low levels of ionizing radiations.", Environ Toxicol Pharmacol. 37(1):396–403. doi:10.1016/j.etap.2013.12.009.
Schmid E, Hiever L, Heinzmann U, Roos H, Kellerer AM. 1996. Analysis of chromosome aberrations in human peripheral lymphocytes induced by in vitro alpha-particle irradiation. Radiat Environ Biophys. 35:179-184.
Schmid, E. et al. (2002), "The Effect of 29 kV X Rays on the Dose Response of Chromosome Aberrations in The Effect of 29 kV X Rays on the Dose Response of Chromosome Aberrations in Human Lymphocytes.", Radiat Res. 158(6):771–777. doi: 10.1667/0033-7587(2002)158[0771:TEOKXR]2.0.CO;2.
Smith, J. et al. (2003), "Impact of DNA ligase IV on the delity of end joining in human cells.", Nucleic Acids Res., 31(8). doi:10.1093/nar/gkg317.
Suto, Y. et al. (2015), "Construction of a cytogenetic dose – response curve for low-dose range gamma-irradiation in human peripheral blood lymphocytes using three-color FISH.", Mutat. Res. Genet. Toxicol. Environ. Mutagen, 794:32–38. doi: 10.1016/j.mrgentox.2015.10.002.
Suzuki, K. & T.K. Hei (1996), "Mutation induction in gamma-irradiated primary human bronchial epithelial cells and molecular analysis of the HPRT- mutants.", Mutat Res., 349(1):33-41. doi: 10.1016/0027-5107(95)00123-9.
Tao, F. et al. (1993), “Accelerated heavy ions and the lens. IX. Late effects of LET and dose on cellular parameters in the murine lens”, International journal of radiation biology, Vol. 64/1, Informa UK Ltd, London, https://doi.org/10.1080/09553009314551151
Tao, F. et al. (1994), “Radiation effects on late cytopathological parameters in the murine lens relative to particle fluence”, Advances in space research, Vol. 14/10, Elsevier Ltd, England, https://doi.org/10.1016/0273-1177(94)90503-7
Tawn EJ and Thierens H. 2009. Dose Response Relationships for Chromsome Aberrations Induced by Low Doses of Alpha-Particle Radiation. Radiat Prot Dosim. 135(4):268-271.
Testa A, Ballarini F, Giesen U, Gil OM, Carante MP, Tello J, Langner F, Rabus H, Palma V, Pinto M, Patrono C. 2018. Analysis of Radiation-Induced Chromsomal Aberrations on a Cell-by-Cell Basis after Alpha-Particle Microbeam Irradiation: Experimental Data and Simulations. Radiat Res. 189:597-604.
Themis M, Garimberti E, Hill MA, Anderson RM. 2013. Reduced chromosome aberration complexity in normal human bronchial epithelial cells exposed to low-LET gamma-rays and high-LET alpha-particles. Int J Radiat Biol. 89(11):934-943.
Thomas, P., K. Umegaki & M. Fenech (2003), "Nucleoplasmic bridges are a sensitive measure of chromosome rearrangement in the cytokinesis-block micronucleus assay Nucleoplasmic bridges are a sensitive measure of chromosome rearrangement in the cytokinesis-block micronucleus assay.", Mutagenesis, 18(2):187-194, doi:10.1093/mutage/18.2.187.
Tucker, J. D. et al. (2004), “Persistence of chromosome aberrations in mice acutely exposed to 56Fe + 26 ions”, Radiation research, United States, https://doi.org/10.1667/RR3177
Tucker, J.D. (2008), "Low-dose ionizing radiation and chromosome translocations : A review of the major considerations for human biological dosimetry.", Mutat. Res., 659(3):211–220. doi:10.1016/j.mrrev.2008.04.001.
Tucker, J.D. et al. (2005A), "Persistence of Chromosome Aberrations Following Acute Radiation: I, PAINT Translocations, Dicentrics, Rings, Fragments, and Insertions.", Environ. Mol. Mutagen. 45(2-3):229-248, doi:10.1002/em.20090.
Tucker, J.D. et al. (2005B), "Persistence of Chromosome Aberrations Following Acute Radiation: II , Does It Matter How Translocations Are Scored?", Environ. Mol. Mutagen., 45(2-3):249-257, doi:10.1002/em.20089.
Udroiu, I. et al. (2020), “DNA damage in lens epithelial cells exposed to occupationally-relevant X-ray doses and role in cataract formation”, Scientific reports, Vol. 10/1, Nature Research, Berlin, https://doi.org/10.1038/s41598-020-78383-2
Vellingiri, B. et al. (2014), "Ecotoxicology and Environmental Safety Cytogenetic endpoints and Xenobiotic gene polymorphism in lymphocytes of hospital workers chronically exposed to ionizing radiation in Cardiology, Radiology and Orthopedic Laboratories.", Ecotoxicol. Environ. Saf. 100:266–274, doi:10.1016/j.ecoenv.2013.09.036.
Weissenborn, U. & C. Streffer (1988), "Analysis of structural and numericalchromosomal anomalies at the first, second, and thirdmitosis after irradiation of one-cell mouse embryos with X-rays or neutrons.", Int. J. Radiat. Biol., 54(3):381–394, doi: 10.1080/09553008814551771
Williams, J. R. et al. (1999), “Predicting cancer rates in astronauts from animal carcinogenesis studies and cellular markers”, Fundamental and Molecular Mechanisms of Mutagenesis, Vol. 430/2, Elsevier, https://doi.org/10.1016/S0027-5107(99)00137-2
Worgul, B. V. et al. (1989), “Accelerated heavy ions and the lens. IV: Biomicroscopic and cytopathological analyses of the lenses of mice irradiated with 600 MeV/amu 56Fe ions”, Radiation research, Vol. 120/2, Radiation Research Society, Oak Brook, pp. 280-293
Wolf, N. et al. (2008), “Radiation cataracts: Mechanisms involved in their long delayed occurrence but then rapid progression”, Molecular vision, Vol. 14, Molecular Vision, Atlanta, pp. 274-285
Yang, T. C. (1999), “Proton radiobiology and uncertainties”, Radiation measurements, Vol. 30/3, Elsevier Ltd, Oxford, https://doi.org/10.1016/S1350-4487(99)00209-7
Zölzer, F. et al., (2013), Micronuclei in lymphocytes from radon spa personnel in the Czech Republic, Int Arch Occup Environ Health., Aug;86(6):629-33. doi: 10.1007/s00420- 012-0795-z. Epub 2012 Jul